Organism: Bacillus pumilus SAFR-032
Source: RegPrecise 3
Regulator type: RNA regulatory element
Size: 2 genes in 1 operons
Method: comparative genomics reconstruction; positions are relative to the first gene's start codon

Regulated operons:
- ykkC-ykkD. Element: AATTGGTTTTCTAGG... at -174 (score 84.2). Genes: ykkC (BPUM_1202): Quaternary ammonium compound-resistance protein sugE; ykkD (BPUM_1203): Quaternary ammonium compound-resistance protein sugE.

Regulon: ykkC-yxkD regulon
Biological process: Multidrug resistance
Regulator family: RF00442
Regulog: ykkC-yxkD - Bacillales
